Organism: Homo sapiens
Category: Metabolite Pathway / Drug Action

## Proteins
Inositol 1,4,5-trisphosphate receptor type 1 (ITPR1, Q14643); Protein kinase C alpha type (PRKCA, P17252); Voltage-dependent P/Q-type calcium channel subunit alpha-1A (CACNA1A, O00555); Voltage-dependent L-type calcium channel subunit beta-1 (CACNB1, Q02641); Voltage-dependent calcium channel subunit alpha-2/delta-2 (CACNA2D2, Q9NY47); Myosin light chain kinase, smooth muscle (MYLK, Q15746); Muscarinic acetylcholine receptor M3 (CHRM3, P20309); Myosin light chain 3 (MYL3, P08590); Calmodulin-1 (CALM1, P0DP23); Phospholipase; Calmodulin; Kinase

## Genes in the diagram
GNAQ, PLCB1, PPP1CB

## Compounds and other labels in the diagram
Acetylcholine ; Activation; Calcium; diacylglycerol; Inhibition; Inositol 1,4,5-trisphosphate; Magnesium; Manganese; Oxybutynin; Phosphatidylinositol 4,5-bisphosphate; Protein

## Description
Oxybutynin is an antimuscarinic agent that relaxes the muscles of the bladder, and prevents the urge to void. This helps with conditions such as bladder spasms and overactive bladder syndrome (OABS). Oxybutynin is an agonist of muscarinic acetylcholine receptors subtype M1, M2, and M3. In the bladder muscles, M2 and M3 are present in a 3 to 1 concentration. However, it has been found that the M2 muscarinic acetylcholine receptors are not involved in the contraction of the bladder. Therefore the inhibition of M3 muscarinic acetylcholine receptors is the receptor oxybutynin inhibits to treat OABS or any bladder overactive problems. M2 receptors have been shown to activate smooth muscle contractions by decreasing the probability of potassium channels opening or opening non-specific cation channels which would cause an influx of calcium. Then the inhibition of M2 muscarinic channels would cause smooth muscle relaxation.However, the M3 receptor is still found to be the major cause of muscle contraction in the bladder. Muscarinic acetylcholine receptors M3 are coupled to the Gq signaling cascade. The activation of this leads to the acitvation of phospholipase C, which converts Phosphatidylinositol (3,4,5)-trisphosphate to inositol (3,4,5)-trisphosphate (IP3) and diacylglycerol (DAG). IP3 activates IP3 receptors on the sarcoplasmic reticulum leading to the release of stored calcium into the cytosol. DAG activates protein kinase C (PKC). One of the downstream effects of PKC include activation of calcium channels on the membrane, leading to influx of calcium ions into the cytosol. Both IP3 and DAG increase cytosolic levels of calcium which then binds to calmodulin to create a calcium-calmodulin complex. Muscle contraction and relaxation are controlled by the enzymes myosin kinase and myosin phosphatase. Myosin kinase phosphorylates myosin light chain, leading to interaction between actin and myosin, producing muscle contraction. Myosin phosphorylase dephosphorylates the phosphorylated myosin light chain, preventing interaction with actin, producing muscle relaxation. The calcium-calmodulin activates myosin kinase, leading to increased phosphorylation of myosin light chain and more muscle contraction. Oxybutynin can be administered as an oral tablet or syrup.

## References
PMID 29126136, PMID 6385987, PMID 7925473, PMID 12508121, PMID 3417683, PMID 3357795, PMID 2789520, PMID 11118617, PMID 10760467

Pathway: Oxybutynin Action Pathway (SMP0125281)